Relations of Homo sapiens ZNF799 in Comparative Toxicogenomics Database, through Pathway Commons
Pathway Commons computed the links between genes from records about chemicals. Many just mean that two genes share a chemical or a treatment in the cited papers.

ZNF799 has its state changed by AQP7 [PMID 11972053, 32406909]; AQP9 [PMID 11972053, 19341753, 32406909]; AS3MT [PMID 28537708, 32406909]; CTSL [PMID 23968587, 32406909]; GSTO1 [PMID 16930657, 32406909]; PNP [PMID 12928150, 19248796, 32406909]; SLCO1B1 [PMID 16479312, 32406909].
ZNF799 is affected by 2,3,7,8-tetrachlorodibenzodioxine [PMID 22574217]; MeIQx [PMID 20816883]; aristolochic acid A [PMID 33212167]; arsenite(3-) [PMID 32406909]; benzo[a]pyrene [PMID 27901495]; bisphenol A [PMID 31601247]; leflunomide [PMID 28988120]; nickel atom [PMID 23195993]; sunitinib [PMID 31533062].
ZNF799 is in a complex with G3BP1.